KRT85: innate immunity interactions
Curated in InnateDB. Organism: Homo sapiens.

- KRT85 interacts with EGR1 (physical association; KRT85 dna). chromatin immunoprecipitation assay, prostate cancer cell line, PMID 19032775
- KRT85 interacts with TLR9 (physical association). unspecified method, PMID 17353931